Protoporphyrin (cpd01476) in ModelSEED biochemistry

formula C34H32N4O4, charge -2, mass 560.0; SMILES C=CC1=C(C)c2cc3[nH]c(cc4nc(cc5[nH]c(cc1n2)c(C)c5CCC(=O)[O-])C(CCC(=O)[O-])=C4C)c(C)c3C=C; InChIKey KSFOVUSSGSKXFI-UJJXFSCMSA-L

Synonyms: 7,12-diethenyl-3,8,13,17-tetramethylporphyrin-2,18-dipropanoate; Porphyrinogen IX; Protoporphyrin IX; protoporphyrin IX

KEGG C02191; MetaCyc PROTOPORPHYRIN_IX; ChEBI 57306; BiGG ppp9

Formed in:
- 3 O2 + 2 ProtoporphyrinogenIX <=> 6 H2O + 2 Protoporphyrin (rxn02304, EC 1.3.3.4)
- 1.5 O2 + ProtoporphyrinogenIX <=> 3 H2O + Protoporphyrin (rxn09179, EC 1.3.3.4)
- 3 Fumarate + ProtoporphyrinogenIX <=> 3 Succinate + Protoporphyrin (rxn09180, EC 1.3.3.4)
- O2 + ProtoporphyrinogenIX <=> 2 H2O + 2 H+ + Protoporphyrin (rxn12219)
- O2 [inside] + ProtoporphyrinogenIX [outside] <=> Protoporphyrin [outside] (rxn12989)
- ProtoporphyrinogenIX <=> 6 H+ + Protoporphyrin (rxn13893)
- ProtoporphyrinogenIX + 3 mql7 <=> Protoporphyrin + 3 Menaquinol (rxn16331, EC 1.3.5.3)
- 3 O2 + ProtoporphyrinogenIX <=> 3 H2O2 + Protoporphyrin (rxn20627, EC 1.3.3.4)
- ProtoporphyrinogenIX + 3 Menaquinones <=> Protoporphyrin + 3 Menaquinols (rxn26364, EC 1.3.5.3)
- 3 O2 + 6 H+ + ProtoporphyrinogenIX => 6 H2O + Protoporphyrin (rxn28460, EC 1.3.3.4)
- O2 + ProtoporphyrinogenIX <=> Protoporphyrin (rxn30750)
- 3.5 O2 + 2 H+ + Hydroxymethylbilane => 6 H2O + 6 CO2 + Protoporphyrin (rxn34012, EC 1.3.3.3, 1.3.3.4)
- ProtoporphyrinogenIX + 3 a menaquinone <=> Protoporphyrin + 3 a menaquinol (rxn49791)
- ProtoporphyrinogenIX + 3 Menaquinone 8 <=> Protoporphyrin + 3 Menaquinol 8 (rxn49964)
- H2O [inside] + ATP [inside] + Protoporphyrin [inside] => ADP [inside] + Phosphate [inside] + H+ [inside] + Protoporphyrin [outside] (rxn55032)
- ProtoporphyrinogenIX + 3 Sulfur-Acceptors <=> 6 H+ + Protoporphyrin + 3 Donor-H2 (rxn55171)
- ProtoporphyrinogenIX + 3 a ubiquinone <=> Protoporphyrin + 3 a ubiquinol (rxn55566)
- ProtoporphyrinogenIX + 3 a_quinone <=> Protoporphyrin + 3 a quinol (rxn55772)
- ProtoporphyrinogenIX [inside] + 3 ETR-Quinones [outside] <=> Protoporphyrin [inside] + 3 ETR-Quinols [outside] (rxn58665)
- ProtoporphyrinogenIX [inside] + 3 Ubiquinones [outside] <=> Protoporphyrin [inside] + 3 Ubiquinols [outside] (rxn58835)
Consumed in:
- Protoporphyrin + Fe+2 <=> Heme + 2 H+ (rxn00224, EC 4.99.1.1)
- H2O + ATP + Mg + Protoporphyrin <=> ADP + Phosphate + 3 H+ + Mg-protoporphyrin IX (rxn02733, EC 6.6.1.1)
- Protoporphyrin + Iron(II) mycobactin T <=> Heme + 4 H+ + mycobactin T (rxn10790)
- Fe + Protoporphyrin => Heme + 2 H+ (rxn12218)
- Protoporphyrin => Heme (rxn12990)
- H2O + ATP + Protoporphyrin + Mg <=> ADP + Phosphate + 2 H+ + Mg-protoporphyrin IX (rxn34013, EC 6.6.1.1)
- 6 H+ + Protoporphyrin + 6 e- <=> ProtoporphyrinogenIX (rxn40804)
- H2O + ATP + Mg + Protoporphyrin <=> ADP + Phosphate + 3 H+ + Mg-protoporphyrin IX (rxn48871)
- Protoporphyrin [inside] + 3 Menaquinols [outside] <=> ProtoporphyrinogenIX [inside] + 3 Menaquinones [outside] (rxn58806)
- 6 H+ [inside] + Protoporphyrin [inside] + 6 e- [outside] <=> ProtoporphyrinogenIX [inside] (rxn59145)